Organism: Bacillus subtilis 168
Source: SubtiWiki

Genes in order:
1. tcyA (BSU_03610): cystine and diaminopimelate ABC transporter (binding protein)
2. tcyB (BSU_03600): cystine and diaminopimelate ABC transporter (permease), membrane protein
3. tcyC (BSU_03590): cystine and diaminopimelate ABC transporter, ATP-binding protein

Operon: tcyA to tcyC operon
